Target: FOXD4L6
Organism: Homo sapiens
Identifier: Q3SYB3
Protein name: Forkhead box protein D4-like 6

Regulation collected from pathway and interaction resources:
1. Binding partners, no direction known: MDFI [HuRI, IntAct; PMID 25416956, 32296183]

Intercellular roles and location: intracellular